Relations of Homo sapiens GSTM2 in Comparative Toxicogenomics Database, through Pathway Commons
Pathway Commons computed the links between genes from records about chemicals. Many just mean that two genes share a chemical or a treatment in the cited papers.

GSTM2 catalyses a step that follows the step catalysed by ABCC1 [PMID 8924604, 10858281, 12485947, 12504668, 15498506, 15561710 and 2 more]; ABCG2 [PMID 8924604, 10858281, 20332504]; AKR7A2 [PMID 8924604, 10858281, 22001351]; ATP7B [PMID 8924604, 10858281, 24368744]; BMI1 [PMID 8924604, 10858281, 21445297]; CXCL8 [PMID 8924604, 10858281, 28238931]; CYP1A1 [PMID 8924604, 10858281, 28478157, 31629065, 35395335]; CYP1A2 [PMID 8924604, 10858281, 28478157, 31102647, 31629065]; CYP1B1 [PMID 28478157, 31629065]; CYP2A13 [PMID 28478157, 31629065]; CYP2A6 [PMID 28478157, 31629065]; CYP2B6 [PMID 28478157, 31629065]; CYP2C18 [PMID 28478157, 31629065]; CYP2C19 [PMID 8924604, 10858281, 28478157, 31102647, 31629065]; CYP2C8 [PMID 15155557, 17286541, 28478157, 31629065]; CYP2D6 [PMID 8924604, 10858281, 28478157, 31102647, 31629065]; CYP2E1 [PMID 8924604, 10573527, 10858281, 28478157, 31629065]; CYP3A4 [PMID 8924604, 10858281, 25451576, 27485346, 28478157, 31102647 and 1 more]; CYP3A5 [PMID 8924604, 10858281, 26302866, 28478157, 31629065]; CYP3A7 [PMID 28478157, 31629065]; EPO [PMID 8924604, 10858281, 22013135]; GCLC [PMID 8924604, 10858281, 12504668, 17724089, 18556457, 21728338 and 1 more]; GCLM [PMID 8924604, 10858281, 17724089, 32715377]; GSK3B [PMID 8924604, 10858281, 25246272]; GSTA1 [PMID 8924604, 10858281, 16890185].
GSTM2 catalyses a step that follows the step catalysed by GSTM1 [PMID 8924604, 10858281, 21925487, 25420021]; HMOX1 [PMID 8924604, 10858281, 15602829]; IL1B [PMID 8924604, 10802230, 10858281]; INS [PMID 8924604, 10858281, 26739624]; KLF4 [PMID 8924604, 10858281, 21833590]; LDLR [PMID 11841793, 12107554]; MPO [PMID 8924604, 10858281, 31288001]; MYC [PMID 8924604, 10858281, 12226097]; NFE2L2 [PMID 8924604, 10858281, 11287661, 19608619, 20124447, 22546375 and 4 more]; NNMT [PMID 8924604, 10858281, 31909875]; NQO1 [PMID 8924604, 10858281, 19608619, 21034357]; PARK7 [PMID 8924604, 10858281, 18331584]; PDGFRB [PMID 8924604, 10858281, 29857117]; PON1 [PMID 8924604, 10858281, 20079818]; PON3 [PMID 8924604, 10858281, 20079818]; PTMA [PMID 8924604, 10858281, 19442654]; RFK [PMID 8924604, 10858281, 21308351]; SLC39A2 [PMID 8924604, 10858281, 18385089]; SLCO1B1 [PMID 8924604, 10858281, 16479312]; SNCA [PMID 8924604, 10858281, 27026137, 27424009]; SOD2 [PMID 8924604, 10858281, 15130278]; TGFB1 [PMID 8924604, 10858281, 11260395, 14732287, 34769192]; TNF [PMID 8924604, 9535218, 10802230, 10858281, 20626112, 27793764]; TP53 [PMID 8924604, 10858281, 12967322]; TYR [PMID 8924604, 10858281, 20685355].
GSTM2 catalyses a step that precedes the step catalysed by ABCC4 [PMID 10905636, 22155354, 27659809]; APP [PMID 10905636, 28721267]; CGA [PMID 10905636, 21251947, 25016925]; CYP4A11 [PMID 10905636, 23747687]; EGFR [PMID 10905636, 16213893]; F2 [PMID 10905636, 26385185]; GHRL [PMID 10905636, 18703674]; IL1B [PMID 10905636, 11882577, 12681956, 15180920, 17605605, 21878375 and 2 more]; IL4 [PMID 10905636, 19767084, 23688403]; PLA2G4A [PMID 10905636, 20850495]; PTGS2 [PMID 10905636, 18187276, 20850495, 21913898]; TNF [PMID 10905636, 16784723, 17192516, 18549505, 21334316, 32613688].
GSTM2 changes the state of ATF1 [PMID 10905636, 12164941]; ATF3 [PMID 10905636, 30409902]; BAX [PMID 10905636]; CASP3 [PMID 10905636, 25094029]; CASP9 [PMID 10905636, 25094029]; CCL2 [PMID 10905636, 21913898]; CCL3 [PMID 10905636, 21913898]; CCL4 [PMID 10905636, 21913898]; CREB1 [PMID 10905636, 12164941]; CXCL10 [PMID 10905636, 21913898]; CXCL8 [PMID 10905636, 17709599, 18832182, 21533553, 23526216]; CYP19A1 [PMID 10905636, 19001523, 20351196, 30409902]; DDIT3 [PMID 10905636, 17709599]; EP300 [PMID 10905636, 30409902]; ESRRA [PMID 10905636, 20351196]; HIF1A [PMID 10905636, 30409902]; HPGD [PMID 10905636, 25526675]; IL12A [PMID 10905636, 11369638]; IL12B [PMID 10905636, 11369638]; IL13 [PMID 10905636, 15788148]; IL4 [PMID 10905636, 15788148]; IL5 [PMID 10905636, 15788148]; IL6 [PMID 10905636, 15379866, 20388727, 21533553, 21803157]; MMP9 [PMID 10905636, 19880272]; NR2F2 [PMID 10905636, 19001523].
GSTM2 changes the state of NR5A1 [PMID 10905636, 19001523]; PARP1 [PMID 10905636, 19289254]; PTGDR [PMID 9579725, 10905636, 27636113]; PTGER1 [PMID 10905636, 20335389]; PTGER2 [PMID 10905636, 27636113, 30102254]; PTGER3 [PMID 10905636, 17242161, 30102254]; PTGS2 [PMID 10905636, 12164941]; PTK2 [PMID 10905636, 12837940, 16396944]; SIRT1 [PMID 10905636, 30409902]; STAR [PMID 10905636, 19001523]; TNF [PMID 10905636, 15379866, 20388727, 21803157, 21913898, 25866079]; TP53 [PMID 10905636, 18446786]; VEGFA [PMID 10905636, 18832182]; WT1 [PMID 10905636, 19001523].
GSTM2 controls consumption of 1-chloro-2,4-dinitrobenzene [PMID 3570286, 8182750, 8203914, 8331657, 8431482, 9551553 and 17 more]; carmustine [PMID 11841793]; glutathione [PMID 8924604, 10858281]; prostaglandin H2 [PMID 10905636].
GSTM2 controls production of prostaglandin E2 [PMID 10905636]; prostaglandins E [PMID 10905636].
GSTM2 has its expression controlled by FGF2 [PMID 37664457]; NOG [PMID 27188386].
GSTM2 has its state changed by CES1 [PMID 18499340, 21246532].
GSTM2 is affected by 2,2',4,4'-Tetrabromodiphenyl ether [PMID 31675489]; 4,4'-sulfonyldiphenol [PMID 34186270]; 5-aza-2'-deoxycytidine [PMID 18664505, 19900515, 21246532]; 8'-apo-beta,psi-caroten-8'-al [PMID 17034753]; 8-Br-cAMP [PMID 22079614]; Arsenic [PMID 25304211]; Bisphenol B [PMID 34186270]; CGP 52608 [PMID 28238834]; Eicosapentaenoic Acid [PMID 24157545]; N-methyl-4-phenylpyridinium [PMID 24806433]; S-(1,2-dichlorovinyl)-L-cysteine [PMID 35811015]; S-hexylglutathione [PMID 10858281]; all-trans-retinoic acid [PMID 16604517, 33167477]; antimycin A [PMID 33512557]; astaxanthin [PMID 24157545]; atrazine [PMID 22236720, 22378314, 28882082]; benzo[a]pyrene [PMID 20127859, 21839799, 27195522, 27901495, 32234424, 32417428 and 1 more]; beta-carotene [PMID 17034753]; bisphenol A [PMID 31675489]; bisphenol F [PMID 34186270]; butanal [PMID 26079696]; cadmium atom [PMID 35301059]; calcitriol [PMID 21592394]; chenodeoxycholic acid [PMID 32152650]; cyclosporin A [PMID 32152650].
GSTM2 is affected by cylindrospermopsin [PMID 23726867, 30905859]; deguelin [PMID 33512557]; deoxycholic acid [PMID 32152650]; diclofenac [PMID 27183920]; docosahexaenoic acid [PMID 24157545]; dorsomorphin [PMID 27188386]; doxorubicin [PMID 29803840]; fenpyroximate [PMID 33512557]; glycochenodeoxycholic acid [PMID 32152650]; glycocholic acid [PMID 32152650]; glycodeoxycholic acid [PMID 32152650]; gold molecular entity [PMID 34973136]; ivermectin [PMID 32959892]; kaempferol [PMID 25111660]; lipopolysaccharide [PMID 35811015]; mercury dibromide [PMID 26272509, 27188386]; methylmercury chloride [PMID 28001369]; nefazodone [PMID 32152650]; nickel atom [PMID 19440498, 24768652, 25583101]; ochratoxin A [PMID 32905824]; paraoxon [PMID 24486155]; phenobarbital [PMID 8242872, 28541575]; phenylmercury acetate [PMID 26272509, 27188386]; picoxystrobin [PMID 33512557]; pyrimidifen [PMID 33512557].
GSTM2 is affected by quercetin [PMID 25111660]; rotenone [PMID 33512557]; silicon dioxide [PMID 25895662]; silver molecular entity [PMID 29703973]; sodium arsenite [PMID 14691202, 25879800, 33939924, 34032870]; sunitinib [PMID 31533062]; tebuconazole [PMID 30458266]; tebufenpyrad [PMID 33512557]; temozolomide [PMID 31758290]; tert-butyl hydroperoxide [PMID 15336504, 24394546]; testosterone [PMID 20403060, 21592394]; theophylline [PMID 16083514]; thifluzamide [PMID 33512557]; thimerosal [PMID 27188386]; titanium dioxide [PMID 34973136]; trichostatin A [PMID 18664505].
GSTM2 is in a complex with CAPRIN1; DNMT3B; RORA; SP1.